Pathway figure: HCMV promotes GBM pathogenesis
Paper: Evolving evidence implicates cytomegalovirus as a promoter of malignant glioma pathogenesis. Charles S Cobbs. Herpesviridae. 2011;2:10-10. PMC3214144, Figure 1
Possible Homo sapiens genes, matched automatically to the figure's text: CCND1, PDGFRA, HIF1A, MMP2, MMP9, GSK3B, FOXP3, CD4

Caption: HCMV promotes GBM pathogenesis. HCMV utilizes multiple mechanisms to promote oncogenesis and subvert the host anti-tumor immune function. HCMV envelope glycoprotein B (gB) attaches to and activates PDGFRα signaling. HCMV gene products IE1 and US28 drive multiple cellular pathways important in gliomagenesis such as PI3-K/AKT, pSTAT3, and GSK3-β. The STAT3 pathway is a master regulator of glioma proliferation, apoptosis, angiogenesis, invasion and tumor stem cell maintenance. Other HCMV gene products, and the cmvIL-10 cytokine, lead to further expression of host factors like IL-10 and TGFβ which subvert host anti-tumor immune responses.
